MNXR124830: Na+ / iodide cotransport

Reaction: iodide [side 1] + 2 Na(+) [side 1] = iodide [side 2] + 2 Na(+) [side 2]
Mass and charge balanced. Transport between compartments.
Compounds:
- iodide (MNXM1371248; chebi:16382), I, charge -1, SMILES [I-]
- Na(+) (MNXM27; chebi:29101), Na, charge 1, SMILES [Na+]

The same reaction in each source database:
- BiGG NAIt (Na+ / iodide cotransport): 2 Sodium [cytosol] + I c [cytosol] = 2 Sodium [extracellular] + I c [extracellular]
- Rhea 71207: iodide(out) + 2 Na(+)(out) = iodide(in) + 2 Na(+)(in)
- VMH NAIt: 2 Sodium [extracellular] + iodide [extracellular] => 2 Sodium [cytosol] + iodide [cytosol]
